Olfr402 (MGI:MGI:3030236)
GO-CAM causal activity model. Organism: Mus musculus.

Annotated activities:
- Or3a1c acts causally upstream of or within sensory perception of smell [PMID 14611657]
- Or3a1c acts causally upstream of or within G protein-coupled receptor signaling pathway [PMID 14611657]
- Or3a1c has olfactory receptor activity [PMID 14611657]
Other statements:
- Or3a1c (located in membrane) [PMID 14611657]